Organism: Homo sapiens
Source: UniProt location, location

Members (48):
- AMBRA1, ATG4B, AUP1, BECN1, C9orf72, CLN3, FTH1, FTL, FYCO1, GABARAPL1, GABARAPL2, GRAMD1A, HAP1, IRGQ, MAPK15, MEFV, MYO6, NBR1, NCOA4, NRBF2, OPTN, PIK3C3, PIK3R4, RAB12, RAB23, RUFY4, SQSTM1, TAX1BP1, TBC1D17, TBC1D25, TBC1D5, TEX264, TICAM1, TMEM230, TP53INP1, TP53INP2, TRIM21, UBQLN1, UBQLN2, UBQLN4, UVRAG, VPS11, VPS16, VPS18, VPS33A, WASH2P, WASH3P, WASHC1

Category: Autophagosome